Pathway figure: Ferroptosis
Paper: Mechanism and role of regulated cell death in tumor immunity and immunotherapy. Jingwen Hu, et al. Cancer Commun (Lond). 2025 Nov;45(11). PMC12629870, F1
Automatic matches of the figure's words to Homo sapiens gene names (unchecked): SLC3A2, SLC7A11, GPX4, STEAP3, ACSL3, ACSL4, LPCAT3

Caption: Mechanisms of ferroptosis. Ferroptosis is regulated through glutathione metabolism, iron metabolism, and lipid oxidation pathways. Glutathione metabolism (left): GPX4 is a key regulator of ferroptosis, and its activity is controlled by the amount of glutathione. The production of glutathione depends on the cysteine‐glutamic acid antitransporter (Xc− system), which consists of SLC3A2 and SLC7A11. The Xc− system mediates the extracellular cystine import and excrete Glu, and intracellular cystine is reduced to cysteine for the synthesis of GSH. GSH is utilized as a substrate by GPX4 to reduce PUFA‐PE‐OOH to PUFA‐PE‐OH, and in the process, it is oxidized to GSSG. thereby inhibiting lipid peroxidation. Iron metabolism (middle): Fe3+ binds to transferrin and enters the cell via TFR1, then Fe3+ is reduced to Fe2+ by STEAP3, which is finally released into the LIP. Excess ferrous iron in the iron pool mediates the production of reactive ROS through the Fenton reaction, which promotes lipid peroxidation and induces ferroptosis. Lipid oxidation (right): ACSL4 catalyzes the combination of free PUFA and CoA to form PUFA‐CoA. LPCAT3 esterifies PUFA‐CoA into PE to form PUFA‐PE, which is then catalyzed by ALOXs to generate PUFA‐PE‐OOH, resulting in membrane lipid peroxidation. MUFA can be doped into the membrane by ACSL3 to replace PUFA, reducing the sensitivity to peroxidation. Abbreviations: ACSL3, acyl‐CoA synthetase long‐chain family member 3; ACSL4, acyl‐CoA synthetase long‐chain family member 4; ALOX, arachidonate lipoxygenase; CoA, coenzyme A; Fe2⁺, ferrous iron; Fe3⁺, ferric iron; GPX4, glutathione peroxidase 4; GSH, glutathione; GSSG, glutathione disulfide; Glu, glutamate; LIP, labile iron pool; LPCAT3, lysophosphatidylcholine acyltransferase 3; MUFA, monounsaturated fatty acid; PE, phosphatidylethanolamine; PUFA, polyunsaturated fatty acid; PUFA‐PE‐OOH, polyunsaturated fatty acid‐phosphatidylethanolamine hydroperoxide; PUFA‐PE‐OH, polyunsaturated fatty acid‐phosphatidylethanolamine alcohol; ROS, reactive oxygen species; SLC3A2, solute carrier family 3 member 2; SLC7A11, solute carrier family 7 member 11; STEAP3, six‐transmembrane epithelial antigen of prostate 3; TFR1, transferrin receptor 1; Xc−, system Xc− transporter
